Proposed metabolic pathway for uric acid degradation and urea synthesis in Ae
Discovery of an alternate metabolic pathway for urea synthesis in adult Aedes aegypti mosquitoes. Patricia Y. Scaraffia, et al. Proc Natl Acad Sci U S A. 2008 Jan 15;105(2):518-523. PMC2206568, F8

Proposed metabolic pathway for uric acid degradation and urea synthesis in Ae. aegypti mosquitoes. The labeled nitrogen atoms are shown in red.

Text mining of the figure suggests these Homo sapiens genes: HMOX2
